Hexachlorocyclohexane
Homo sapiens, Comparative Toxicogenomics Database, MeSH D001556

Hexachlorocyclohexane results in increased expression of mRNA:
- ABCA1, ABCG1, ALDH8A1, ASNS, BCL6, BIRC3, CARS1, CCNG2, CD69, CD84, CEBPB, CRIM1, DNAJB4, DUSP10, EVI2A, FAM107B, FBXO32, FRAT1, GATA3, GCNA, GPT2, IER3, ISL2, KIF21B, KLHL24, MTHFD2, NCOA7, PDCD4, PELI1, PLCL1, PNRC1, SESN2, SGK1, SLC3A2, SLC7A11, STAM2, TM6SF1, TMEM267, TRIB3, VEGFA, VLDLR (PMID 24356939)
- DAP3, ESRRA, NRF1, PPARGC1A, PPRC1, TFAM, TFB2M (PMID 23777605)
- GCLC, GCLM, GPAT3, GSR, LIF, SQSTM1, SRXN1 (PMID 26198647)
- BAX, BCL2, CDKN1A (PMID 14688026)
- ABCB1, ABCG2 (PMID 24464585)
- CHAC1, GPR18 (PMID 23824090)
- CYP19A1, STAR (PMID 17080404)
- CYP2B6 (PMID 20035023)

Hexachlorocyclohexane results in decreased expression of mRNA:
- AK4, PRMT2IP, CX3CR1, HMGCS1, HYLS1, ID1, NANOS1, NFE2L3, PRXL2B, RGS2, SEMA3G, TMCO6, TMEM177, ZNF628 (PMID 24356939)
- CYP11A1, HSD3B2, SULT2A1 (PMID 17080404)
- CYP2D6, CYP2E1 (PMID 20035023)
- SLC10A1 (PMID 24464585)

Hexachlorocyclohexane results in increased activity of protein:
- CAT (PMID 17884035)
- CYP19A1 (PMID 12849724)
- ESR1 (PMID 26022396)
- ESR2 (PMID 15064155)
- NR1I2 (PMID 15548381)
- NR1I3 (PMID 28927721)
- RARA (PMID 20143881)
- RXRB (PMID 18207673)

Hexachlorocyclohexane results in increased expression of protein:
- BAX, BCL2, CDKN1A (PMID 14688026)
- CYP2B6, CYP3A4 (PMID 15548381)
- CYP3A7 (PMID 8812189)
- NOS2 (PMID 23777605)

Hexachlorocyclohexane results in decreased expression of protein:
- IFNG, IL5, TNF (PMID 15319175)
- BAX, CDKN1A (PMID 18174961)
- BCL2 (PMID 14688026)

Hexachlorocyclohexane results in decreased activity of protein:
- GLRA1, GLRA2, GLRA3 (PMID 22035056)
- CYP19A1 (PMID 12849724)
- PARK7 (PMID 36842454)
- SLC22A1 (PMID 24464585)

Hexachlorocyclohexane binds to protein:
- ESR1, PGR (PMID 14579009)
- GABRB1, GABRB3 (PMID 11489356)
- GABRR1 (PMID 11879973)

Hexachlorocyclohexane results in increased methylation of promoter:
- ABL1 (PMID 35788154)

Hexachlorocyclohexane affects the localization of protein:
- HSPA1A (PMID 12919956)

Hexachlorocyclohexane results in increased phosphorylation of protein:
- JUN (PMID 15888667)

Interactions in context:
- [Hexachlorocyclohexane co-treated with Aldrin co-treated with Dieldrin co-treated with Endrin co-treated with Dichlorodiphenyl Dichloroethylene co-treated with Dichlorodiphenyldichloroethane co-treated with DDT co-treated with Simvastatin] results in decreased expression of ALK mRNA (PMID 28263720)
- [DDT analog co-treated with Hexachlorocyclohexane analog co-treated with Chlorobenzenes co-treated with Mirex co-treated with Polychlorinated Biphenyls co-treated with Chlordan co-treated with Toxaphene co-treated with Hydrocarbons, Chlorinated] inhibits the reaction [Dihydrotestosterone results in increased expression of AR mRNA] (PMID 21295777)
- Hexachlorocyclohexane inhibits the reaction [Dihydrotestosterone results in increased activity of AR protein] (PMID 26022396)
- Estradiol inhibits the reaction [Hexachlorocyclohexane results in decreased expression of BAX protein] (PMID 18174961)
- Hexachlorocyclohexane inhibits the reaction [Estradiol results in decreased expression of BAX protein] (PMID 18174961)
- Hexachlorocyclohexane promotes the reaction [2-amino-1-methyl-6-phenylimidazo(4,5-b)pyridine results in increased expression of BAX protein] (PMID 18174961)
- [Hexachlorocyclohexane co-treated with Estradiol] results in increased expression of BCL2 protein (PMID 18174961)
- [Hexachlorocyclohexane co-treated with Aldrin co-treated with Dieldrin co-treated with Endrin co-treated with Dichlorodiphenyl Dichloroethylene co-treated with Dichlorodiphenyldichloroethane co-treated with DDT co-treated with Simvastatin] results in decreased expression of BHLHA15 mRNA (PMID 28263720)
- Hexachlorocyclohexane affects the reaction [Benzo(a)pyrene results in increased expression of CDKN1A mRNA] (PMID 18174961)
- Hexachlorocyclohexane inhibits the reaction [Estradiol results in increased expression of CDKN1A protein] (PMID 18174961)
- Hexachlorocyclohexane inhibits the reaction [Colforsin results in increased expression of CYP11A1 mRNA] (PMID 17080404)
- Hexachlorocyclohexane inhibits the reaction [Colforsin results in increased expression of CYP11B1 mRNA] (PMID 17080404)
- Hexachlorocyclohexane inhibits the reaction [Colforsin results in increased expression of CYP11B2 mRNA] (PMID 17080404)
- Hexachlorocyclohexane inhibits the reaction [Colforsin results in increased expression of CYP17A1 mRNA] (PMID 17080404)
- Hexachlorocyclohexane inhibits the reaction [Colforsin results in increased expression of CYP19A1 mRNA] (PMID 17080404)
- Hexachlorocyclohexane inhibits the reaction [Benzo(a)pyrene results in increased expression of CYP1A1 mRNA] (PMID 18174961)
- CYP2E1 protein results in decreased susceptibility to Hexachlorocyclohexane (PMID 21458603)
- [Hexachlorocyclohexane co-treated with Aldrin co-treated with Dieldrin co-treated with Endrin co-treated with Dichlorodiphenyl Dichloroethylene co-treated with Dichlorodiphenyldichloroethane co-treated with DDT co-treated with Simvastatin] results in increased expression of EPHA3 mRNA (PMID 28263720)
- [Hexachlorocyclohexane co-treated with Aldrin co-treated with Dieldrin co-treated with Endrin co-treated with Dichlorodiphenyl Dichloroethylene co-treated with Dichlorodiphenyldichloroethane co-treated with DDT co-treated with Simvastatin] results in increased expression of EPHA8 mRNA (PMID 28263720)
- [DDT analog co-treated with Hexachlorocyclohexane analog co-treated with Chlorobenzenes co-treated with Mirex co-treated with Polychlorinated Biphenyls co-treated with Chlordan co-treated with Toxaphene co-treated with Aldrin co-treated with Dieldrin] results in increased expression of ESR1 mRNA (PMID 21295777)
- [Hexachlorocyclohexane co-treated with DDT] results in increased expression of ESR1 (PMID 16329587)
- Hexachlorocyclohexane inhibits the reaction [Estradiol binds to ESR1 protein] (PMID 14579009)
- Hexachlorocyclohexane inhibits the reaction [1-(4-ethynylphenyl)-4-propyl-2,6,7-trioxabicyclo(2.2.2)octane binds to [GABRA1 protein binds to GABRB2 protein binds to GABRG2 protein]] (PMID 14637376)
- Hexachlorocyclohexane inhibits the reaction [delta-hexachlorocyclohexane promotes the reaction [gamma-Aminobutyric Acid results in increased activity of [GABRA1 protein binds to GABRB3 protein binds to GABRG2 protein]]] (PMID 9316872)
- Hexachlorocyclohexane inhibits the reaction [gamma-Aminobutyric Acid results in increased activity of [GABRA1 protein binds to GABRB1 protein binds to GABRG2 protein alternative form]] (PMID 11156579)
- Hexachlorocyclohexane inhibits the reaction [gamma-Aminobutyric Acid results in increased activity of [GABRA1 protein binds to GABRB3 protein binds to GABRG2 protein]] (PMID 9316872)
- Hexachlorocyclohexane inhibits the reaction [Pentobarbital promotes the reaction [gamma-Aminobutyric Acid results in increased activity of [GABRA1 protein binds to GABRB3 protein binds to GABRG2 protein]]] (PMID 9316872)
- Hexachlorocyclohexane inhibits the reaction [Pentobarbital results in increased activity of [GABRA1 protein binds to GABRB3 protein binds to GABRG2 protein]] (PMID 9316872)
- Hexachlorocyclohexane inhibits the reaction [Picrotoxin inhibits the reaction [gamma-Aminobutyric Acid results in increased activity of [GABRA1 protein binds to GABRB3 protein binds to GABRG2 protein]]] (PMID 9316872)
- Hexachlorocyclohexane inhibits the reaction [tert-butylbicyclophosphorothionate binds to [GABRA1 protein binds to GABRB3 protein binds to GABRG2 protein]] (PMID 9316872)
- Hexachlorocyclohexane inhibits the reaction [1-(4-ethynylphenyl)-4-propyl-2,6,7-trioxabicyclo(2.2.2)octane binds to [GABRA2 protein binds to GABRB2 protein binds to GABRG2 protein]] (PMID 14637376)
- Hexachlorocyclohexane inhibits the reaction [gamma-Aminobutyric Acid results in increased activity of [GABRA6 protein binds to GABRB3 protein binds to GABRG2 protein]] (PMID 9316872)
- Hexachlorocyclohexane inhibits the reaction [1-(4-ethynylphenyl)-4-propyl-2,6,7-trioxabicyclo(2.2.2)octane binds to GABRB3 protein] (PMID 11312652)
- [Hexachlorocyclohexane co-treated with Aldrin co-treated with Dieldrin co-treated with Endrin co-treated with Dichlorodiphenyl Dichloroethylene co-treated with Dichlorodiphenyldichloroethane co-treated with DDT co-treated with Simvastatin] results in decreased expression of GFRA1 mRNA (PMID 28263720)
- [Hexachlorocyclohexane co-treated with DDT] results in increased expression of GNRH1 (PMID 16329587)
- Hexachlorocyclohexane inhibits the reaction [Colforsin results in increased expression of HSD3B2 mRNA] (PMID 17080404)
- [Hexachlorocyclohexane co-treated with Aldrin co-treated with Dieldrin co-treated with Endrin co-treated with Dichlorodiphenyl Dichloroethylene co-treated with Dichlorodiphenyldichloroethane co-treated with DDT co-treated with Simvastatin] results in increased expression of KIT mRNA (PMID 28263720)
- [Hexachlorocyclohexane co-treated with Aldrin co-treated with Dieldrin co-treated with Endrin co-treated with Dichlorodiphenyl Dichloroethylene co-treated with Dichlorodiphenyldichloroethane co-treated with DDT co-treated with Simvastatin] results in decreased expression of LRRC2 mRNA (PMID 28263720)
- Hexachlorocyclohexane promotes the reaction [[4-(5-benzo(1,3)dioxol-5-yl-4-pyridin-2-yl-1H-imidazol-2-yl)benzamide co-treated with LDN 193189] results in increased expression of MAP2 mRNA] (PMID 32949729)
- Hexachlorocyclohexane results in increased phosphorylation of and results in increased activity of MAP2K1 protein (PMID 15888667)
- Hexachlorocyclohexane results in increased phosphorylation of and results in increased activity of MAP2K2 protein (PMID 15888667)
- calphostin C inhibits the reaction [Hexachlorocyclohexane results in increased phosphorylation of MAPK1 protein] (PMID 15888667)
- geldanamycin inhibits the reaction [Hexachlorocyclohexane results in increased phosphorylation of MAPK1 protein] (PMID 15888667)
- Hexachlorocyclohexane results in increased phosphorylation of and results in increased activity of MAPK1 protein (PMID 15888667)
- U 0126 inhibits the reaction [Hexachlorocyclohexane results in increased phosphorylation of MAPK1 protein] (PMID 15888667)
- calphostin C inhibits the reaction [Hexachlorocyclohexane results in increased phosphorylation of MAPK3 protein] (PMID 15888667)
- geldanamycin inhibits the reaction [Hexachlorocyclohexane results in increased phosphorylation of MAPK3 protein] (PMID 15888667)
- Hexachlorocyclohexane results in increased phosphorylation of and results in increased activity of MAPK3 protein (PMID 15888667)
- U 0126 inhibits the reaction [Hexachlorocyclohexane results in increased phosphorylation of MAPK3 protein] (PMID 15888667)
- [Hexachlorocyclohexane co-treated with Aldrin co-treated with Dieldrin co-treated with Endrin co-treated with Dichlorodiphenyl Dichloroethylene co-treated with Dichlorodiphenyldichloroethane co-treated with DDT co-treated with Simvastatin] results in decreased expression of MERTK mRNA (PMID 28263720)
- Hexachlorocyclohexane binds to and results in increased activity of NR1I2 protein (PMID 16054614)
- [Hexachlorocyclohexane co-treated with Aldrin co-treated with Dieldrin co-treated with Endrin co-treated with Dichlorodiphenyl Dichloroethylene co-treated with Dichlorodiphenyldichloroethane co-treated with DDT co-treated with Simvastatin] results in increased expression of NTRK1 mRNA (PMID 28263720)
- [Hexachlorocyclohexane co-treated with Aldrin co-treated with Dieldrin co-treated with Endrin co-treated with Dichlorodiphenyl Dichloroethylene co-treated with Dichlorodiphenyldichloroethane co-treated with DDT co-treated with Simvastatin] results in increased expression of NTRK2 mRNA (PMID 28263720)
- Hexachlorocyclohexane inhibits the reaction [[4-(5-benzo(1,3)dioxol-5-yl-4-pyridin-2-yl-1H-imidazol-2-yl)benzamide co-treated with LDN 193189] results in increased expression of OTX2 mRNA] (PMID 32949729)
- Hexachlorocyclohexane inhibits the reaction [[4-(5-benzo(1,3)dioxol-5-yl-4-pyridin-2-yl-1H-imidazol-2-yl)benzamide co-treated with LDN 193189] results in increased expression of PAX6 mRNA] (PMID 32949729)
- [Hexachlorocyclohexane co-treated with Aldrin co-treated with Dieldrin co-treated with Endrin co-treated with Dichlorodiphenyl Dichloroethylene co-treated with Dichlorodiphenyldichloroethane co-treated with DDT co-treated with Simvastatin] results in increased expression of PDGFRB mRNA (PMID 28263720)
- Hexachlorocyclohexane inhibits the reaction [16 alpha-ethyl-21-hydroxy-19-nor-4-pregnene-3,20-dione results in increased activity of PGR protein] (PMID 26022396)
- Hexachlorocyclohexane inhibits the reaction [Progesterone binds to PGR protein] (PMID 14579009)
- [Progesterone co-treated with Hexachlorocyclohexane] results in decreased expression of PGR mRNA (PMID 9144411)
- [Hexachlorocyclohexane co-treated with Aldrin co-treated with Dieldrin co-treated with Endrin co-treated with Dichlorodiphenyl Dichloroethylene co-treated with Dichlorodiphenyldichloroethane co-treated with DDT co-treated with Simvastatin] results in decreased expression of PLXND1 mRNA (PMID 28263720)
- [Hexachlorocyclohexane co-treated with DDT] results in increased expression of POMC (PMID 16329587)
- Hexachlorocyclohexane results in increased phosphorylation of and results in increased activity of RAF1 protein (PMID 15888667)
- [Hexachlorocyclohexane co-treated with Aldrin co-treated with Dieldrin co-treated with Endrin co-treated with Dichlorodiphenyl Dichloroethylene co-treated with Dichlorodiphenyldichloroethane co-treated with DDT co-treated with Simvastatin] results in decreased expression of RET mRNA (PMID 28263720)
- Hexachlorocyclohexane inhibits the reaction [Dihydrotestosterone binds to SHBG protein] (PMID 9171990)
- Hexachlorocyclohexane inhibits the reaction [Colforsin results in increased expression of STAR mRNA] (PMID 17080404)
- Hexachlorocyclohexane promotes the reaction [Colforsin results in decreased expression of SULT2A1 mRNA] (PMID 17080404)
- [Hexachlorocyclohexane co-treated with Estradiol] results in increased expression of TP53 protein (PMID 18174961)

Effects on cell and tissue processes:
- Hexachlorocyclohexane results in decreased acetylcholinesterase activity, in Serum (PMID 31004929)
- Hexachlorocyclohexane affects ATP metabolic process, in Induced Pluripotent Stem Cells (PMID 32949729)
- Hexachlorocyclohexane affects ATP metabolic process, in Neural Stem Cells (PMID 32949729)
- [Hexachlorocyclohexane affects ATP metabolic process] which results in decreased abundance of Adenosine Triphosphate, in Induced Pluripotent Stem Cells (PMID 32949729)
- [Hexachlorocyclohexane affects ATP metabolic process] which results in decreased abundance of Adenosine Triphosphate, in Neural Stem Cells (PMID 32949729)
- Hexachlorocyclohexane affects developmental growth, in Head (PMID 25095280)
- Hexachlorocyclohexane affects humoral immune response, in Blood (PMID 15831097)
- Hexachlorocyclohexane affects immunoglobulin production, in Blood (PMID 15831097)
- Hexachlorocyclohexane affects lymphocyte mediated immunity, in Blood (PMID 15831097)
- Hexachlorocyclohexane results in increased negative regulation of cell population proliferation, in Induced Pluripotent Stem Cells (PMID 32949729)
- Hexachlorocyclohexane results in increased negative regulation of cell population proliferation, in Neural Stem Cells (PMID 32949729)
- Hexachlorocyclohexane results in increased negative regulation of DNA-binding transcription factor activity, in Osteoblasts, Cell Line, Tumor (PMID 26022396)
- [Hexachlorocyclohexane results in increased negative regulation of DNA-binding transcription factor activity] which results in decreased susceptibility to Dihydrotestosterone, in Osteoblasts, Cell Line, Tumor (PMID 26022396)
- Hexachlorocyclohexane inhibits the reaction [Potassium Chloride results in increased positive regulation of cytosolic calcium ion concentration], in Neural Stem Cells, Cell Line, Tumor (PMID 28774849)
- Hexachlorocyclohexane results in increased positive regulation of intracellular estrogen receptor signaling pathway, in Ovary, Cell Line, Tumor (PMID 26139245)
- Hexachlorocyclohexane results in increased positive regulation of intracellular estrogen receptor signaling pathway, in Osteoblasts, Cell Line, Tumor (PMID 26022396)
- Hexachlorocyclohexane results in decreased progesterone receptor signaling pathway, in Osteoblasts, Cell Line, Tumor (PMID 26022396)
- [Hexachlorocyclohexane results in decreased progesterone receptor signaling pathway] which results in decreased susceptibility to 16 alpha-ethyl-21-hydroxy-19-nor-4-pregnene-3,20-dione, in Osteoblasts, Cell Line, Tumor (PMID 26022396)
- Hexachlorocyclohexane affects regulation of development of symbiont in host, in Colostrum (PMID 31394347)
